FBXO6
Organism: Homo sapiens
Identifier: Q9NRD1
Protein name: F-box only protein 6

Regulation collected from pathway and interaction resources:
1. hsa-miR-133a-5p targets the mRNA of FBXO6 [miRTarBase; PMID 34249610]
2. Binding partners, no direction known: CUL1 [HINT, InnateDB, IntAct, Wang; PMID 17494702, 23108047, 30833792, 33961781, 18203720]; FBXW7 [Cui2007, Wang]; SKP1 [Cui2007, HINT, HPRD, HuRI, InnateDB, IntAct, Wang; PMID 17494702, 30833792, 33961781, 10531035, 18203720, 32296183]; SKP2 [Cui2007, Wang]

Intercellular roles and location: intracellular